alpha 1,6-fucoside beta 1,4-galactosyltransferase
KEGG ortholog K14434
Symbol: GALT-1
EC: 2.4.1.-

Reactions catalysed
UDP-D-galactose + G10770 <=> UDP + G13057 (R09320)

Pathways
Various types of N-glycan biosynthesis (map00513)
Metabolic pathways (map01100)

Functional classification
KEGG Orthology (KO) > Brite Hierarchies > Protein families: metabolism > Glycosyltransferases
Glycosyltransferases > Glycan extension > N-Glycan
Glycosyltransferase reactions [br08203.html] > Galactosyltransferase reactions

Genes in model organisms
Caenorhabditis elegans (nematode): galt-1

Cross-references
CAZy: GT92

References
Titz A et al. Molecular basis for galactosylation of core fucose residues in invertebrates: identification of caenorhabditis elegans N-glycan core alpha1,6-fucoside beta1,4-galactosyltransferase GALT-1 as a member of a novel glycosyltransferase family. J Biol Chem 284:36223-33 (2009) doi:10.1074/jbc.M109.058354
